Curated chemical-gene interactions, Comparative Toxicogenomics Database
Organism: Rattus norvegicus

The compound results in decreased activity of protein:
- Anpep, Ctsc, Ctsd, Dpp6, Prep, Rnpep, Tpp1 (PMID 9204212)

The compound results in increased activity of protein:
- Ctsc, Ctsd, Ctsl (PMID 9204212)

Compound: pirimiphos methyl (MeSH C014153)
